Cholesterol (part 1 of 3)
Homo sapiens, Comparative Toxicogenomics Database, MeSH D002784

Cholesterol results in increased expression of mRNA:
- AQP9, AREG, CCL1, CCL4, CLEC5A, COXFA4L3, CSF1, DCSTAMP, FLT1, GP1BA, HBEGF, IL1B, IL1RN, INHBA, KITLG, LPL, OCSTAMP, PSAT1, RGCC, SLC1A3, SLC28A3, SLC7A5, TIMP3, TM4SF19 (PMID 26296894)
- CES1 (PMID 8049197)

Cholesterol results in increased degradation of protein:
- DIO2, RGS2, SQLE (PMID 30545937)

Cholesterol results in increased phosphorylation of protein:
- EIF4EBP1, GSK3B, RPS6 (PMID 28275691)

Cholesterol results in increased activity of protein:
- ABCG2 (PMID 27475308)
- NR1H2 (PMID 21543282)

Cholesterol results in decreased activity of protein:
- CTSB (PMID 28275691)
- HMGCR (PMID 18024962)

Cholesterol results in increased expression of protein:
- LAMP1, SQSTM1 (PMID 28275691)

Cholesterol metabolite binds to protein:
- NR1I3, VDR (PMID 16051528)

Cholesterol results in increased cleavage of protein:
- CASP3 (PMID 28275691)

Cholesterol results in decreased expression of mRNA:
- HMGCR (PMID 17516993)

Cholesterol results in increased expression of protein modified form:
- MAP1LC3B (PMID 28275691)

Cholesterol results in increased stability of protein:
- MARCHF6 (PMID 30545937)

Cholesterol deficiency results in decreased activity of protein:
- P2RX1 (PMID 21757694)

Interactions in context:
- 1-Butanol inhibits the reaction [Linoleic Acid inhibits the reaction [ABCA1 protein results in increased export of Cholesterol]] (PMID 16118212)
- 1-oleoyl-2-acetylglycerol inhibits the reaction [APOA1 protein affects the reaction [ABCA1 protein results in increased transport of Cholesterol]] (PMID 16118212)
- ABCA1 protein results in increased export of Cholesterol (PMID 15983222, 20655299)
- ABCA1 protein results in increased transport of Cholesterol (PMID 16118212)
- APOA1 protein affects the reaction [ABCA1 protein results in increased transport of Cholesterol] (PMID 16118212)
- APOA1 protein promotes the reaction [ABCA1 protein results in increased export of Cholesterol] (PMID 15983222)
- Arachidonic Acid inhibits the reaction [APOA1 protein affects the reaction [ABCA1 protein results in increased transport of Cholesterol]] (PMID 16118212)
- glycolaldehyde inhibits the reaction [ABCA1 protein results in increased export of Cholesterol] (PMID 15983222)
- Glyoxal inhibits the reaction [ABCA1 protein results in increased export of Cholesterol] (PMID 15983222)
- [HCAR2 protein results in decreased expression of ABCA1 protein] which results in decreased export of Cholesterol (PMID 20655299)
- Linoleic Acid inhibits the reaction [ABCA1 protein results in increased export of Cholesterol] (PMID 16118212)
- Linoleic Acid inhibits the reaction [APOA1 protein affects the reaction [ABCA1 protein results in increased transport of Cholesterol]] (PMID 16118212)
- mastoparan inhibits the reaction [APOA1 protein affects the reaction [ABCA1 protein results in increased export of Cholesterol]] (PMID 16118212)
- MDCO-216 promotes the reaction [ABCA1 protein results in increased transport of Cholesterol] (PMID 27418968)
- Oleic Acid inhibits the reaction [APOA1 protein affects the reaction [ABCA1 protein results in increased transport of Cholesterol]] (PMID 16118212)
- palmitoleic acid inhibits the reaction [APOA1 protein affects the reaction [ABCA1 protein results in increased transport of Cholesterol]] (PMID 16118212)
- PLD2 protein affects the reaction [APOA1 protein affects the reaction [ABCA1 protein results in increased export of Cholesterol]] (PMID 16118212)
- PLD2 protein inhibits the reaction [Linoleic Acid inhibits the reaction [APOA1 protein affects the reaction [ABCA1 protein results in increased export of Cholesterol]]] (PMID 16118212)
- [Resveratrol results in increased expression of ABCA1 protein] which results in increased secretion of Cholesterol (PMID 20372816)
- triacsin C inhibits the reaction [Linoleic Acid inhibits the reaction [ABCA1 protein results in increased transport of Cholesterol]] (PMID 16118212)
- [Resveratrol results in increased expression of ABCG1 protein] which results in increased secretion of Cholesterol (PMID 20372816)
- Sulfasalazine promotes the reaction [Cholesterol results in increased activity of ABCG2 protein] (PMID 27475308)
- ABCG5 protein affects the export of Cholesterol (PMID 15696852)
- ABCG8 protein affects the export of Cholesterol (PMID 15696852)
- AGER protein affects the abundance of Cholesterol (PMID 20372816)
- [beta-Naphthoflavone results in increased activity of AHR protein] which results in decreased chemical synthesis of and results in decreased secretion of Cholesterol (PMID 22234961)
- Cholesterol results in increased expression of and results in increased phosphorylation of AKT1 protein (PMID 19672739)
- [9-deoxy-delta-9-prostaglandin D2 binds to and results in increased activity of PPARG protein] promotes the reaction [APOA1 protein results in increased transport of Cholesterol] (PMID 12595494)
- [Acrolein affects the metabolism of APOA1 protein] which results in decreased secretion of Cholesterol (PMID 16126721)
- Acrolein inhibits the reaction [APOA1 protein affects the transport of Cholesterol] (PMID 16037261)
- APOA1 protein results in increased export of Cholesterol (PMID 23041272)
- APOA1 protein results in increased secretion of Cholesterol (PMID 12531903, 20056921)
- [Bezafibrate binds to and results in increased activity of PPARA protein] promotes the reaction [APOA1 protein results in increased transport of Cholesterol] (PMID 12595494)
- CYP27A1 protein promotes the reaction [APOA1 protein results in increased secretion of Cholesterol] (PMID 12531903)
- Fingolimod Hydrochloride promotes the reaction [APOA1 protein results in increased secretion of Cholesterol] (PMID 20056921)
- isosilybin A promotes the reaction [APOA1 protein results in increased secretion of Cholesterol] (PMID 26729088)
- [pirinixic acid binds to and results in increased activity of PPARA protein] promotes the reaction [APOA1 protein results in increased transport of Cholesterol] (PMID 12595494)
- Resveratrol inhibits the reaction [APOA1 protein results in increased export of Cholesterol] (PMID 23041272)
- CLEC4E protein promotes the reaction [Cholesterol results in increased expression of AREG mRNA] (PMID 26296894)
- Cholesterol inhibits the reaction [arachidonyl dopamine results in decreased expression of BCL2L1 mRNA] (PMID 33393692)
- [[[EGF protein binds to 1,2-dioleoyl-3-phosphoethanolamine-n-(poly(ethyleneglycol))-hydroxy succinamide] co-treated with [1,2-distearoyllecithin co-treated with Cholesterol co-treated with 1,2-distearoyl-sn-glycero-3-phosphoethanolamine-N-methoxy-poly(ethylene glycol 2000)]] co-treated with Silver Compounds] results in increased activity of CASP3 protein (PMID 35385781)
- [[EGF protein binds to 1,2-dioleoyl-3-phosphoethanolamine-n-(poly(ethyleneglycol))-hydroxy succinamide] co-treated with [1,2-distearoyllecithin co-treated with Cholesterol co-treated with 1,2-distearoyl-sn-glycero-3-phosphoethanolamine-N-methoxy-poly(ethylene glycol 2000)]] inhibits the reaction [Silver Compounds results in increased activity of CASP3 protein] (PMID 35385781)
- [[EGF protein binds to 1,2-dioleoyl-3-phosphoethanolamine-n-(poly(ethyleneglycol))-hydroxy succinamide] co-treated with [1,2-distearoyllecithin co-treated with Cholesterol co-treated with 1,2-distearoyl-sn-glycero-3-phosphoethanolamine-N-methoxy-poly(ethylene glycol 2000)]] promotes the reaction [Silver Compounds results in increased activity of CASP3 protein] (PMID 35385781)
- [[EGF protein binds to 1,2-dioleoyl-3-phosphoethanolamine-n-(poly(ethyleneglycol))-hydroxy succinamide] co-treated with [1,2-distearoyllecithin co-treated with Cholesterol co-treated with 1,2-distearoyl-sn-glycero-3-phosphoethanolamine-N-methoxy-poly(ethylene glycol 2000)]] results in decreased activity of CASP3 protein (PMID 35385781)
- [[EGF protein binds to 1,2-dioleoyl-3-phosphoethanolamine-n-(poly(ethyleneglycol))-hydroxy succinamide] co-treated with [1,2-distearoyllecithin co-treated with Cholesterol co-treated with 1,2-distearoyl-sn-glycero-3-phosphoethanolamine-N-methoxy-poly(ethylene glycol 2000)]] affects the reaction [Silver Compounds results in increased activity of CASP9 protein] (PMID 35385781)
- [[[EGF protein binds to 1,2-dioleoyl-3-phosphoethanolamine-n-(poly(ethyleneglycol))-hydroxy succinamide] co-treated with [1,2-distearoyllecithin co-treated with Cholesterol co-treated with 1,2-distearoyl-sn-glycero-3-phosphoethanolamine-N-methoxy-poly(ethylene glycol 2000)]] co-treated with Silver Compounds] results in increased activity of CASP9 protein (PMID 35385781)
- [[EGF protein binds to 1,2-dioleoyl-3-phosphoethanolamine-n-(poly(ethyleneglycol))-hydroxy succinamide] co-treated with [1,2-distearoyllecithin co-treated with Cholesterol co-treated with 1,2-distearoyl-sn-glycero-3-phosphoethanolamine-N-methoxy-poly(ethylene glycol 2000)]] promotes the reaction [Silver Compounds results in increased activity of CASP9 protein] (PMID 35385781)
- [[EGF protein binds to 1,2-dioleoyl-3-phosphoethanolamine-n-(poly(ethyleneglycol))-hydroxy succinamide] co-treated with [1,2-distearoyllecithin co-treated with Cholesterol co-treated with 1,2-distearoyl-sn-glycero-3-phosphoethanolamine-N-methoxy-poly(ethylene glycol 2000)]] affects the expression of CAT mRNA (PMID 35385781)
- [[EGF protein binds to 1,2-dioleoyl-3-phosphoethanolamine-n-(poly(ethyleneglycol))-hydroxy succinamide] co-treated with [1,2-distearoyllecithin co-treated with Cholesterol co-treated with 1,2-distearoyl-sn-glycero-3-phosphoethanolamine-N-methoxy-poly(ethylene glycol 2000)]] affects the reaction [Silver Compounds affects the expression of CAT mRNA] (PMID 35385781)
- [[EGF protein binds to 1,2-dioleoyl-3-phosphoethanolamine-n-(poly(ethyleneglycol))-hydroxy succinamide] co-treated with [1,2-distearoyllecithin co-treated with Cholesterol co-treated with 1,2-distearoyl-sn-glycero-3-phosphoethanolamine-N-methoxy-poly(ethylene glycol 2000)]] affects the reaction [Silver Compounds results in decreased activity of CAT protein] (PMID 35385781)
- [[[EGF protein binds to 1,2-dioleoyl-3-phosphoethanolamine-n-(poly(ethyleneglycol))-hydroxy succinamide] co-treated with [1,2-distearoyllecithin co-treated with Cholesterol co-treated with 1,2-distearoyl-sn-glycero-3-phosphoethanolamine-N-methoxy-poly(ethylene glycol 2000)]] co-treated with Silver Compounds] results in decreased activity of CAT protein (PMID 35385781)
- [[[EGF protein binds to 1,2-dioleoyl-3-phosphoethanolamine-n-(poly(ethyleneglycol))-hydroxy succinamide] co-treated with [1,2-distearoyllecithin co-treated with Cholesterol co-treated with 1,2-distearoyl-sn-glycero-3-phosphoethanolamine-N-methoxy-poly(ethylene glycol 2000)]] co-treated with Silver Compounds] results in decreased expression of CAT mRNA (PMID 35385781)
- [EGF protein co-treated with [[EGF protein binds to 1,2-dioleoyl-3-phosphoethanolamine-n-(poly(ethyleneglycol))-hydroxy succinamide] co-treated with [1,2-distearoyllecithin co-treated with Cholesterol co-treated with 1,2-distearoyl-sn-glycero-3-phosphoethanolamine-N-methoxy-poly(ethylene glycol 2000)]]] inhibits the reaction [[EGF protein co-treated with Silver Compounds] results in increased activity of CAT protein] (PMID 35385781)
- CAV1 protein results in increased transport of Cholesterol (PMID 12640124)
- CAV3 protein affects the import of Cholesterol (PMID 19221014)
- CLEC4E protein promotes the reaction [Cholesterol results in increased expression of CCL4 mRNA] (PMID 26296894)
- Cholesterol inhibits the reaction [arachidonyl dopamine results in decreased expression of CDK4 mRNA] (PMID 33393692)
- [[artemisic acid results in decreased expression of CEBPA mRNA] which results in decreased expression of HMGCR mRNA] which results in decreased chemical synthesis of Cholesterol (PMID 23063590)
- CES1 protein results in increased metabolism of Cholesterol (PMID 11015575, 12773168, 8049197)
- Teniposide promotes the reaction [CETP protein results in decreased abundance of Cholesterol] (PMID 25914138)
- Cholesterol binds to and results in increased activity of CLEC4E protein (PMID 26296894)
- [Cholesterol co-treated with CLEC4E] results in increased expression of CXCL2 protein (PMID 26296894)
- [Cholesterol co-treated with CLEC4E] results in increased expression of TNF protein (PMID 26296894)
- CLEC4E protein inhibits the reaction [Cholesterol results in increased expression of TIMP3 mRNA] (PMID 26296894)
- CLEC4E protein promotes the reaction [[Cholesterol co-treated with Lipopolysaccharides] results in increased expression of IL1B protein] (PMID 26296894)
- CLEC4E protein promotes the reaction [Cholesterol results in increased expression of CLEC5A mRNA] (PMID 26296894)
- CLEC4E protein promotes the reaction [Cholesterol results in increased expression of CSF1 mRNA] (PMID 26296894)
- CLEC4E protein promotes the reaction [Cholesterol results in increased expression of DCSTAMP mRNA] (PMID 26296894)
- CLEC4E protein results in increased susceptibility to Cholesterol (PMID 26296894)
- [methyl-beta-cyclodextrin results in decreased abundance of Cholesterol] inhibits the reaction [Polystyrenes inhibits the reaction [TNF protein results in increased expression of CXCL8 mRNA]] (PMID 23274767)
- CYP11A1 protein affects the metabolism of Cholesterol (PMID 16054388)
- CYP11A1 protein results in increased metabolism of Cholesterol (PMID 19900470)
- CYP27A1 protein results in decreased chemical synthesis of Cholesterol (PMID 12531903)
- [CYP27A1 protein results in increased chemical synthesis of Bile Acids and Salts] promotes the reaction [LDLR protein results in increased uptake of Cholesterol] (PMID 16477808)
- CYP27A1 protein results in increased hydroxylation of and results in decreased abundance of Cholesterol (PMID 11714861)
- [CYP27A1 protein results in increased hydroxylation of Cholesterol] which results in increased chemical synthesis of 27-hydroxycholesterol (PMID 9660774)
- [CYP27A1 protein results in increased metabolism of Cholesterol] which results in increased chemical synthesis of 25-hydroxycholesterol (PMID 8078928)
- [CYP27A1 protein results in increased metabolism of Cholesterol] which results in increased chemical synthesis of 27-hydroxycholesterol (PMID 11408283, 9215552)
- [[CYP27A1 protein results in increased metabolism of Cholesterol] which results in increased chemical synthesis of 27-hydroxycholesterol] which results in increased activity of HMGCR protein (PMID 11408283)
- [CYP27A1 protein results in increased metabolism of Cholesterol] which results in increased chemical synthesis of 3-hydroxy-5-cholestenoic acid (PMID 8078928, 9215552)
- CYP27A1 protein results in increased secretion of Cholesterol (PMID 12117727)
- Cholesterol promotes the reaction [CYP3A4 protein results in increased oxidation of 7-benzyloxy-4-trifluoromethylcoumarin] (PMID 19299527)
- [CYP3A4 protein results in increased oxidation of Cholesterol] which results in increased chemical synthesis of cholest-5-ene-3,4-diol (PMID 11514559)
- CYP46A1 gene SNP affects the metabolism of and affects the abundance of Cholesterol (PMID 19286353)
- CYP46A1 protein results in increased hydroxylation of Cholesterol (PMID 14640697)
- CYP7A1 mRNA inhibits the reaction [Cholesterol results in increased phosphorylation of EIF4EBP1 protein] (PMID 28275691)
- CYP7A1 mRNA inhibits the reaction [Cholesterol results in increased phosphorylation of GSK3B protein] (PMID 28275691)
- CYP7A1 mRNA inhibits the reaction [Cholesterol results in increased phosphorylation of RPS6 protein] (PMID 28275691)
- CYP7A1 mRNA inhibits the reaction [Tretinoin results in increased abundance of Cholesterol] (PMID 30709899)
- CYP7A1 protein affects the metabolism of Cholesterol (PMID 15696852)
- CYP7A1 protein results in increased metabolism of Cholesterol (PMID 11013305, 7925343)
- [DHCR24 protein results in increased metabolism of Desmosterol] which results in increased abundance of Cholesterol (PMID 23042211)
- DHCR7 mutant form affects the susceptibility to Cholesterol (PMID 19365639)
- DHCR7 mutant form results in decreased abundance of Cholesterol (PMID 16446309)
- DHCR7 results in increased chemical synthesis of Cholesterol (PMID 15896653)
- Simvastatin promotes the reaction [DHCR7 results in increased chemical synthesis of Cholesterol] (PMID 15896653)
- EGF protein affects the susceptibility to [[[EGF protein binds to 1,2-dioleoyl-3-phosphoethanolamine-n-(poly(ethyleneglycol))-hydroxy succinamide] co-treated with [1,2-distearoyllecithin co-treated with Cholesterol co-treated with 1,2-distearoyl-sn-glycero-3-phosphoethanolamine-N-methoxy-poly(ethylene glycol 2000)]] co-treated with Silver Compounds] (PMID 35385781)
- [[EGF protein binds to 1,2-dioleoyl-3-phosphoethanolamine-n-(poly(ethyleneglycol))-hydroxy succinamide] co-treated with [1,2-distearoyllecithin co-treated with Cholesterol co-treated with 1,2-distearoyl-sn-glycero-3-phosphoethanolamine-N-methoxy-poly(ethylene glycol 2000)]] affects the abundance of Reactive Oxygen Species (PMID 35385781)
- [[EGF protein binds to 1,2-dioleoyl-3-phosphoethanolamine-n-(poly(ethyleneglycol))-hydroxy succinamide] co-treated with [1,2-distearoyllecithin co-treated with Cholesterol co-treated with 1,2-distearoyl-sn-glycero-3-phosphoethanolamine-N-methoxy-poly(ethylene glycol 2000)]] affects the expression of MKI67 mRNA (PMID 35385781)
- [[EGF protein binds to 1,2-dioleoyl-3-phosphoethanolamine-n-(poly(ethyleneglycol))-hydroxy succinamide] co-treated with [1,2-distearoyllecithin co-treated with Cholesterol co-treated with 1,2-distearoyl-sn-glycero-3-phosphoethanolamine-N-methoxy-poly(ethylene glycol 2000)]] affects the expression of SOD2 mRNA (PMID 35385781)
- [[EGF protein binds to 1,2-dioleoyl-3-phosphoethanolamine-n-(poly(ethyleneglycol))-hydroxy succinamide] co-treated with [1,2-distearoyllecithin co-treated with Cholesterol co-treated with 1,2-distearoyl-sn-glycero-3-phosphoethanolamine-N-methoxy-poly(ethylene glycol 2000)]] affects the reaction [Silver Compounds affects the abundance of Reactive Oxygen Species] (PMID 35385781)
- [[EGF protein binds to 1,2-dioleoyl-3-phosphoethanolamine-n-(poly(ethyleneglycol))-hydroxy succinamide] co-treated with [1,2-distearoyllecithin co-treated with Cholesterol co-treated with 1,2-distearoyl-sn-glycero-3-phosphoethanolamine-N-methoxy-poly(ethylene glycol 2000)]] affects the reaction [Silver Compounds affects the expression of MKI67 mRNA] (PMID 35385781)
- [[EGF protein binds to 1,2-dioleoyl-3-phosphoethanolamine-n-(poly(ethyleneglycol))-hydroxy succinamide] co-treated with [1,2-distearoyllecithin co-treated with Cholesterol co-treated with 1,2-distearoyl-sn-glycero-3-phosphoethanolamine-N-methoxy-poly(ethylene glycol 2000)]] affects the reaction [Silver Compounds affects the expression of SOD2 mRNA] (PMID 35385781)
- [[EGF protein binds to 1,2-dioleoyl-3-phosphoethanolamine-n-(poly(ethyleneglycol))-hydroxy succinamide] co-treated with [1,2-distearoyllecithin co-treated with Cholesterol co-treated with 1,2-distearoyl-sn-glycero-3-phosphoethanolamine-N-methoxy-poly(ethylene glycol 2000)]] affects the reaction [Silver Compounds affects the expression of TP53 mRNA] (PMID 35385781)
- [[EGF protein binds to 1,2-dioleoyl-3-phosphoethanolamine-n-(poly(ethyleneglycol))-hydroxy succinamide] co-treated with [1,2-distearoyllecithin co-treated with Cholesterol co-treated with 1,2-distearoyl-sn-glycero-3-phosphoethanolamine-N-methoxy-poly(ethylene glycol 2000)]] affects the reaction [Silver Compounds results in decreased expression of MKI67 protein] (PMID 35385781)
- [[[EGF protein binds to 1,2-dioleoyl-3-phosphoethanolamine-n-(poly(ethyleneglycol))-hydroxy succinamide] co-treated with [1,2-distearoyllecithin co-treated with Cholesterol co-treated with 1,2-distearoyl-sn-glycero-3-phosphoethanolamine-N-methoxy-poly(ethylene glycol 2000)]] co-treated with Silver Compounds] affects the abundance of Reactive Oxygen Species (PMID 35385781)
- [[[EGF protein binds to 1,2-dioleoyl-3-phosphoethanolamine-n-(poly(ethyleneglycol))-hydroxy succinamide] co-treated with [1,2-distearoyllecithin co-treated with Cholesterol co-treated with 1,2-distearoyl-sn-glycero-3-phosphoethanolamine-N-methoxy-poly(ethylene glycol 2000)]] co-treated with Silver Compounds] affects the expression of SOD2 mRNA (PMID 35385781)
- [[[EGF protein binds to 1,2-dioleoyl-3-phosphoethanolamine-n-(poly(ethyleneglycol))-hydroxy succinamide] co-treated with [1,2-distearoyllecithin co-treated with Cholesterol co-treated with 1,2-distearoyl-sn-glycero-3-phosphoethanolamine-N-methoxy-poly(ethylene glycol 2000)]] co-treated with Silver Compounds] results in decreased expression of MKI67 protein (PMID 35385781)
- [[[EGF protein binds to 1,2-dioleoyl-3-phosphoethanolamine-n-(poly(ethyleneglycol))-hydroxy succinamide] co-treated with [1,2-distearoyllecithin co-treated with Cholesterol co-treated with 1,2-distearoyl-sn-glycero-3-phosphoethanolamine-N-methoxy-poly(ethylene glycol 2000)]] co-treated with Silver Compounds] results in decreased expression of TP53 mRNA (PMID 35385781)
- [[[EGF protein binds to 1,2-dioleoyl-3-phosphoethanolamine-n-(poly(ethyleneglycol))-hydroxy succinamide] co-treated with [1,2-distearoyllecithin co-treated with Cholesterol co-treated with 1,2-distearoyl-sn-glycero-3-phosphoethanolamine-N-methoxy-poly(ethylene glycol 2000)]] co-treated with Silver Compounds] results in increased expression of MKI67 mRNA (PMID 35385781)
- [[EGF protein binds to 1,2-dioleoyl-3-phosphoethanolamine-n-(poly(ethyleneglycol))-hydroxy succinamide] co-treated with [1,2-distearoyllecithin co-treated with Cholesterol co-treated with 1,2-distearoyl-sn-glycero-3-phosphoethanolamine-N-methoxy-poly(ethylene glycol 2000)]] results in increased expression of MKI67 protein (PMID 35385781)
- [[EGF protein binds to 1,2-dioleoyl-3-phosphoethanolamine-n-(poly(ethyleneglycol))-hydroxy succinamide] co-treated with [1,2-distearoyllecithin co-treated with Cholesterol co-treated with 1,2-distearoyl-sn-glycero-3-phosphoethanolamine-N-methoxy-poly(ethylene glycol 2000)]] results in increased expression of TP53 mRNA (PMID 35385781)
- [[EGF protein binds to 1,2-dioleoyl-3-phosphoethanolamine-n-(poly(ethyleneglycol))-hydroxy succinamide] co-treated with [1,2-distearoyllecithin co-treated with Cholesterol co-treated with 1,2-distearoyl-sn-glycero-3-phosphoethanolamine-N-methoxy-poly(ethylene glycol 2000)]] results in increased susceptibility to Silver Compounds (PMID 35385781)
- [EGF protein co-treated with [[EGF protein binds to 1,2-dioleoyl-3-phosphoethanolamine-n-(poly(ethyleneglycol))-hydroxy succinamide] co-treated with [1,2-distearoyllecithin co-treated with Cholesterol co-treated with 1,2-distearoyl-sn-glycero-3-phosphoethanolamine-N-methoxy-poly(ethylene glycol 2000)]]] inhibits the reaction [[EGF protein co-treated with Silver Compounds] results in decreased expression of MKI67 protein] (PMID 35385781)
- EGF protein inhibits the reaction [[[[EGF protein binds to 1,2-dioleoyl-3-phosphoethanolamine-n-(poly(ethyleneglycol))-hydroxy succinamide] co-treated with [1,2-distearoyllecithin co-treated with Cholesterol co-treated with 1,2-distearoyl-sn-glycero-3-phosphoethanolamine-N-methoxy-poly(ethylene glycol 2000)]] co-treated with Silver Compounds] affects the abundance of Reactive Oxygen Species] (PMID 35385781)
- Cholesterol inhibits the reaction [FGF7 protein results in increased expression of FAS mRNA] (PMID 16162944)
- FDFT1 protein results in increased chemical synthesis of Cholesterol (PMID 17483544)
- Dasatinib inhibits the reaction [[FGF19 protein results in increased phosphorylation of NR1H4 protein] which results in increased export of Cholesterol] (PMID 30996006)
- [FGF19 protein results in increased phosphorylation of NR1H4 protein] which results in increased export of Cholesterol (PMID 30996006)
- NR1H4 protein mutant form inhibits the reaction [[FGF19 protein results in increased phosphorylation of NR1H4 protein] which results in increased export of Cholesterol] (PMID 30996006)
- SRC protein promotes the reaction [[FGF19 protein results in increased phosphorylation of NR1H4 protein] which results in increased export of Cholesterol] (PMID 30996006)
- Cholesterol inhibits the reaction [FGF7 protein results in increased expression of SCD mRNA] (PMID 16162944)
- FGFR4 protein results in decreased metabolism of Cholesterol (PMID 15750181)
- Cholesterol inhibits the reaction [Progesterone results in decreased expression of GNAI3 protein] (PMID 19221014)
- Cholesterol inhibits the reaction [Progesterone results in increased expression of GNAS protein] (PMID 19221014)
- [25-hydroxycholesterol co-treated with Cholesterol] results in decreased activity of HMGCR protein (PMID 12477733)
- [artemisic acid results in decreased expression of HMGCR protein] which results in decreased chemical synthesis of Cholesterol (PMID 23063590)
